MNXR147430: CDP-diacylglycerol:L-serine 3-phosphatidyltransferase

Reaction: CMP + ps_BS + H(+) = CDP-diacylglycerol + L-serine
Mass and charge balanced.
Compounds:
- CMP (MNXM1103302; chebi:60377), C9H12N3O8P, charge -2, SMILES NC1=NC(=O)N([C@@H]2O[C@H](COP(=O)([O-])[O-])[C@@H](O)[C@H]2O)C=C1
- ps_BS (MNXM1108037; seedM:cpd11455), C8H11NO10P*2, charge -1, SMILES [*]C(=O)OCC(COP(=O)([O-])OC[C@H]([NH3+])C(=O)[O-])OC([*])=O
- H(+) (MNXM1; mnx:PROTON), H, charge 1, SMILES [H+]
- CDP-diacylglycerol (MNXM732256; seedM:cpd11427), C14H17N3O15P2*2, charge -2, SMILES [*]C(=O)OC[C@H](COP(=O)([O-])OP(=O)([O-])OC[C@H]1O[C@@H](N2C=CC(N)=NC2=O)[C@H](O)[C@@H]1O)OC([*])=O
- L-serine (MNXM737787; chebi:33384), C3H7NO3, charge 0, SMILES [NH3+][C@@H](CO)C(=O)[O-]
EC numbers: 2.7.8.8 (CDP-diacylglycerol--serine O-phosphatidyltransferase)

The same reaction in each source database:
- ModelSEED rxn06044 (CDP-diacylglycerol:L-serine 3-phosphatidyltransferase; CDPdiacylglycerol-serine O-phosphatidyltransferase; CDPdiacylglycerol:L-serine 3-O-phosphatidyltransferase; R01800): L-Serine + CDP-diacylglycerol = CMP + H+ + ps_BS
